L-allulose = keto-L-fructose
Rhea reaction RHEA:61784

Left side:
- L-allulose [L-psicose]: CHEBI:145026; formula C6H12O6, charge 0; SMILES O=C(CO)[C@@H](O)[C@@H](O)[C@@H](O)CO
Right side:
- keto-L-fructose: CHEBI:37724; formula C6H12O6, charge 0; SMILES O=C(CO)[C@H](O)[C@@H](O)[C@@H](O)CO
Reaction SMILES (left to right): O=C(CO)[C@@H](O)[C@@H](O)[C@@H](O)CO>>O=C(CO)[C@H](O)[C@@H](O)[C@@H](O)CO
Status: approved, chemically balanced.

Enzymes curated in Swiss-Prot (1 proteins, 1 organisms):
- Arthrobacter globiformis: DAE, Ketose 3-epimerase (A0A1L7NQ96; experimental; PMID:27713017)

Literature: PMID:27713017
